Prkca
Mus musculus, iPTMnet

Note: the organism is that of the substrates

Substrates (phosphorylation sites) (8):
- Ctnnd1 (catenin delta 1): S879 (RLIMS-P); PMID 22798526
- Srf (serum response factor): S158 (SIGNOR); T155 (SIGNOR); PMID 16537394, 12809504
- Irs1 (insulin receptor substrate 1): S336 (RLIMS-P); PMID 18430969
- Eif4e (eukaryotic translation initiation factor 4E): S209 (SIGNOR); PMID 8662663
- Shc1 (src homology 2 domain-containing transforming protein C1): S139 (SIGNOR); PMID 12052829
- Dlx3 (distal-less homeobox 3): S138 (SIGNOR); PMID 11343707
- Plcb1 (phospholipase C, beta 1): S887 (SIGNOR); PMID 11278470
- Vim (vimentin): S10 (RLIMS-P); S21 (RLIMS-P); S26 (RLIMS-P); S34 (RLIMS-P); S42 (RLIMS-P); S9 (RLIMS-P); PMID 2500966
